Pathway figure: A proposed model illustrating how SOX4 interacts with PI3K-AKT, Wnt-Beta-catenin, and AR signaling pathways, and how the PI3K-AKT-mTOR pathway regulates the expression of SOX4 in prostate cancer progression
Paper: SOX4 is essential for prostate tumorigenesis initiated by PTEN ablation. Birdal Bilir, et al. Cancer Res. ;76(5):1112-1121. PMC4779598, F5
Automatic matches of the figure's words to Homo sapiens gene names (unchecked): EGF, EGFR, PTEN, GSK3B, SOX4, CTNNB1, AR

Caption: Schematic diagram of a proposed model illustrating how SOX4 interacts with PI3K-AKT, Wnt-β-catenin, and AR signaling pathways, and how the PI3K-AKT-mTOR pathway regulates the expression of SOX4 in prostate cancer progression. A potential positive feedback loop is indicated by the red dashed line.
